Organism: Vibrio fischeri ES114
Source: RegPrecise 3
Regulator type: RNA regulatory element
Size: 1 genes in 1 operons
Method: comparative genomics reconstruction; positions are relative to the first gene's start codon

Regulated operons:
- tfoX. Element: CACGAACATGGCAAA... at -210 (score 72.7). Genes: tfoX (VF_1573): Positive regulator of competence TfoX.

Regulon: GEMM_RNA_motif regulon
Biological process: Second messenger response
Effector: Cyclic diguanylate
Regulator family: RF01051
Regulog: GEMM_RNA_motif - Vibrionales
